Organism: Homo sapiens

Receptors in cell-cell communication lists:
1. PTGER1 (Prostaglandin E2 receptor EP1 subtype): listed by OmniPath ligrecextra, Pavlicev 2017; PMID 34949672, 21508345
2. PTGER2 (Prostaglandin E2 receptor EP2 subtype): listed by OmniPath ligrecextra, Pavlicev 2017; PMID 34949672, 21508345
3. PTGER3 (Prostaglandin E2 receptor EP3 subtype): listed by OmniPath ligrecextra, Pavlicev 2017; PMID 34949672, 21508345
4. PTGER4 (Prostaglandin E2 receptor EP4 subtype): listed by OmniPath ligrecextra, Pavlicev 2017; PMID 34949672, 21508345
5. PTGDR (Prostaglandin D2 receptor): listed by Pavlicev 2017
6. PTGDR2 (Prostaglandin D2 receptor 2): listed by Pavlicev 2017
7. PTGFR (Prostaglandin F2-alpha receptor): listed by Pavlicev 2017
8. PTGIR (Prostacyclin receptor): listed by Pavlicev 2017

Ligand: PTGES2
Protein name: Prostaglandin E synthase 2